Reaction: 1,2-Diacyl-sn-glycerol(16:0/20:5(5Z,8Z,11Z,14Z,17Z)) (MNXM1091517) + Phosphatidylethanolamine(18:1(9Z)/16:0) (MNXM1093876) = Triacylglycerol (16:0/20:5(5Z,8Z,11Z,14Z,17Z)/16:0) (MNXM1094180) + 1-Oleoylglycerophosphoethanolamine (Delta 9) (MNXM9584)
Not balanced or not checked.
Compounds:
- 1,2-Diacyl-sn-glycerol(16:0/20:5(5Z,8Z,11Z,14Z,17Z)) (MNXM1091517; biggM:12dgr160205n3)
- Phosphatidylethanolamine(18:1(9Z)/16:0) (MNXM1093876; biggM:pe1819Z160)
- Triacylglycerol (16:0/20:5(5Z,8Z,11Z,14Z,17Z)/16:0) (MNXM1094180; biggM:tag160205n3160)
- 1-Oleoylglycerophosphoethanolamine (Delta 9) (MNXM9584; biggM:peole_hs), C23H46NO7P, charge 0, SMILES CCCCCCCC/C=C/CCCCCCCC(=O)OCC(O)COP(=O)(O)OCCN

The same reaction in each source database:
- BiGG: 1-Acyl-sn-glycero-3-phosphoethanolamine (n-C18:1) + Triacylglycerol (16:0/20:5(5Z,8Z,11Z,14Z,17Z)/16:0) = 1,2-Diacyl-sn-glycerol(16:0/20:5(5Z,8Z,11Z,14Z,17Z)) + Phosphatidylethanolamine(18:1(9Z)/16:0)

Names: Phospholipid: diacylglycerol acyltransferase (16:0/20:5(5Z,8Z,11Z,14Z,17Z)/16:0)

Source identifiers: BiGG PLDAGAT_PALM_EPA_PALM_PE_13_c
MetaNetX MNXR161975
